[Peptidyl]-4-carboxyglutamate (Prothrombin, F2, UniProt P00734)

Organism: Homo sapiens
Modifications: γ-Carboxyglutamic acid on P00734
EC: 3.4.21.5

Reactions it takes part in:
Reduced Vitamin K (phylloquinone) + Oxygen + Carbon dioxide + [peptidyl]-glutamate => Vitamin K1 2,3-epoxide + Water + [Peptidyl]-4-carboxyglutamate; catalysed by Vitamin K-dependent gamma-carboxylase